Organism: Leptospira interrogans serogroup Icterohaemorrhagiae serovar copenhageni (strain Fiocruz L1-130)

Sub-pathway: CoA from (R)-pantothenate
Step 1 of 5: Type III pantothenate kinase, gene coaX (LIC_12792), UniProt Q72NP0, EC 2.7.1.33
  (R)-pantothenate + ATP = (R)-4'-phosphopantothenate + ADP + H(+) [RHEA:16373]
  Cofactors: NH4(+), K(+)
  Location: Cytoplasm
  Evidence for the pathway: by sequence model
Step 4 of 5: Phosphopantetheine adenylyltransferase, gene coaD (LIC_13325), UniProt Q72M66, EC 2.7.7.3
  (R)-4'-phosphopantetheine + ATP + H(+) = 3'-dephospho-CoA + diphosphate [RHEA:19801]
  Cofactors: Mg(2+)
  Location: Cytoplasm
  Function: Reversibly transfers an adenylyl group from ATP to 4'-phosphopantetheine, yielding dephospho-CoA (dPCoA) and pyrophosphate.
  Evidence for the pathway: by sequence model
Step 5 of 5: Dephospho-CoA kinase, gene coaE (LIC_13085), UniProt Q72MV4, EC 2.7.1.24
  3'-dephospho-CoA + ATP = ADP + CoA + H(+) [RHEA:18245]
  Location: Cytoplasm
  Evidence for the pathway: by sequence model

Pathway: coenzyme A biosynthesis (cofactor biosynthesis) in Leptospira interrogans serogroup Icterohaemorrhagiae serovar copenhageni (strain Fiocruz L1-130).
